IL7
Type: protein
Organism: Homo sapiens
Identifier: P13232
Protein name: Interleukin-7

Targets:
- IL7 up-regulates IL2RG by binding. PMID 20089933, PMID 11418623
- IL7 up-regulates IL7R by binding. PMID 20089933, PMID 8204885